INSR (insulin receptor)
Homo sapiens, Phospho.ELM

Substrates and sites (8):
- BLVRA (biliverdin reductase A): Y198 ATLEERKEDQYMKMTVCLETE; Y228 EKGPGLKRNRYLSFHFKSGSL; Y291 CLGLAEEIQKYCCSRK; PMID 15870194
- CBL (Cbl proto-oncogene): Y371 IKVTQEQYELYCEMGSTFQLC; Y700 EQCEGEEDTEYMTPSSRPLRP; PMID 11997497
- DOK1 (docking protein 1): Y362 KLTDPKEDPIYDEPEGLAPVP; Y398 WCQARVKEEGYELPYNPATDD; PMID 11551902
- GAB1 (GRB2 associated binding protein 1): Y242 MNGFFQQQMIYDSPPSRAPSA; Y373 PRTASDTDSSYCIPTAGMSPS; Y447 SVSSEELDENYVPMNPNSPPR; Y472 SFTEPIQEANYVPMTPGTFDF; Y589 SSDSHDSEENYVPMNPNLSSE; Y627 IKPKGDKQVEYLDLDLDSGKS; PMID 10978177
- INSR (insulin receptor): Y992 RQPDGPLGPLYASSNPEYLSA; Y999 GPLYASSNPEYLSASDVFPCS; Y1011 SASDVFPCSVYVPDEWEVSRE; Y1185 IGDFGMTRDIYETDYYRKGGK; Y1189 GMTRDIYETDYYRKGGKGLLP; Y1190 MTRDIYETDYYRKGGKGLLPV; Y1355 GGSSLGFKRSYEEHIPYTHMN; Y1361 FKRSYEEHIPYTHMNGGKKNG; PMID 1658004, 8662806, 10340378, 12707268, 7806540, 1321605
- P62158: Y100 FRVFDKDGNGYISAAELRHVM; PMID 8639568, 2843348
- PIK3R1 (phosphoinositide-3-kinase regulatory subunit 1): Y368 RDASTKMHGDYTLTLRKGGNN; Y580 LIQLRKTRDQYLMWLTQKGVR; Y607 WLGNENTEDQYSLVEDDEDLP; PMID 8385099
- PTPN1 (protein tyrosine phosphatase non-receptor type 1): Y152 LTLISEDIKSYYTVRQLELEN; Y153 TLISEDIKSYYTVRQLELENL; PMID 11106648
